GDP-alpha-D-mannose biosynthesis in Debaryomyces hansenii (strain ATCC 36239 / CBS 767 / BCRC 21394 / JCM 1990 / NBRC 0083 / IGC 2968) (Yeast) (Torulaspora hansenii)

Class: Nucleotide-sugar biosynthesis

Sub-pathway: GDP-alpha-D-mannose from alpha-D-mannose 1-phosphate (GTP route)
Step 1 of 1: Mannose-1-phosphate guanyltransferase, gene MPG1 (DEHA2F01056g), UniProt Q6BN12, EC 2.7.7.13
  alpha-D-mannose 1-phosphate + GTP + H(+) = GDP-alpha-D-mannose + diphosphate [RHEA:15229]
  Location: Cytoplasm
